Enzyme: heme oxygenase (biliverdin-IX-beta and delta-forming)
EC 1.14.99.58
Class: Oxidoreductases > Acting on paired donors, with incorporation or reduction of molecular oxygen > Miscellaneous
Systematic name: protoheme,donor:oxygen oxidoreductase (biliverdin-IX-beta and delta-forming)
Also called: pigA (gene name)

Reaction:
  (1) protoheme + 3 reduced acceptor + 3 O2 = biliverdin-IX-delta + CO + Fe2+ + 3 acceptor + 3 H2O
  (2) protoheme + 3 reduced acceptor + 3 O2 = biliverdin-IX-beta + CO + Fe2+ + 3 acceptor + 3 H2O

Reactions in KEGG:
  Heme + 3 Reduced acceptor + 3 Oxygen <=> Biliverdin-IX-delta + CO + Fe2+ + 3 Acceptor + 3 H2O (R11816)
  Heme + 3 Reduced acceptor + 3 Oxygen <=> Biliverdin-IX-beta + CO + Fe2+ + 3 Acceptor + 3 H2O (R11817)

Substrates:
  protoheme; reduced acceptor; O2

Products:
  biliverdin-IX-delta; CO; Fe2+; acceptor; H2O; biliverdin-IX-beta

Pathways:
  Porphyrin metabolism (map00860)
  Biosynthesis of secondary metabolites (map01110)

Comment:
  The enzyme, characterized from the bacterium Pseudomonas aeruginosa, differs from EC 1.14.15.20, heme oxygenase (biliverdin-producing, ferredoxin), in that the heme substrate is rotated by approximately 110 degrees within the active site, resulting in cleavage at a different part of the ring. It forms a mixture of about 70% biliverdin-IX-delta and 30% biliverdin-IX-beta.

Orthologs:
  heme oxygenase (biliverdin-IX-beta and delta-forming) (hutZ, hugZ, K07226)
  heme oxygenase (biliverdin-IX-beta and delta-forming) (pigA, hemO, K07215)

History:
  EC 1.14.99.58 created 2017

References:
  Ratliff M et al. Homologues of neisserial heme oxygenase in gram-negative bacteria: degradation of heme by the product of the pigA gene of Pseudomonas aeruginosa. J Bacteriol 183:6394-403 (2001) PMID:11591684
  Caignan GA et al. Oxidation of heme to beta- and delta-biliverdin by Pseudomonas aeruginosa heme oxygenase as a consequence of an unusual seating of the heme. J Am Chem Soc 124:14879-92 (2002) PMID:12475329
  Friedman J et al. Structural basis for novel delta-regioselective heme oxygenation in the opportunistic pathogen Pseudomonas aeruginosa. Biochemistry 43:5239-45 (2004) PMID:15122889
